A human disease entry

## Genes
- (RHPD1) NPHP3 (nephrocystin 3)
- (RHPD2) NEK8 (NIMA related kinase 8)

This disease is Renal-hepatic-pancreatic dysplasia.
KEGG disease H00543
Category: Congenital malformation

Renal-hepatic-pancreatic dysplasia (RHPD) is a rare lethal disorder characterized by pancreatic cyst formation in addition to the combination of renal dysplasia and hepatic fibrosis. NPHP3-null mutations cause the disorder.

## Comment
- See also H01435 Congenital asplenia

## Cross-references
- MeSH: C567142
- OMIM: 208540 615415

## References
- Vankalakunti M et al. Renal-hepatic-pancreatic dysplasia syndrome (Ivemark's syndrome). Diagn Pathol 2:24 (2007) doi:10.1186/1746-1596-2-24
- Bergmann C et al. Loss of nephrocystin-3 function can cause embryonic lethality, Meckel-Gruber-like syndrome, situs inversus, and renal-hepatic-pancreatic dysplasia. Am J Hum Genet 82:959-70 (2008) PMID:18371931 [NPHP3]
- Frank V et al. Mutations in NEK8 link multiple organ dysplasia with altered Hippo signalling and increased c-MYC expression. Hum Mol Genet 22:2177-85 (2013) PMID:23418306 [NEK8]
